Glucosinolate biosynthesis (ec00966)

Organism: Escherichia coli K-12 MG1655
Source: ECMDB

Proteins
Branched-chain-amino-acid aminotransferase (ilvE, b3770, P0AB80)

Metabolites
Ketoleucine; L-Glutamate; L-Leucine; alpha-Ketoglutarate